EC 4.2.1 (BRENDA)
BRENDA pathways: CO2 fixation in Crenarchaeota; alanine metabolism; degradation of aromatic, nitrogen containing compounds; glutamate and glutamine metabolism; lipid metabolism; lysine metabolism; palmitate biosynthesis
KEGG pathways: Amino sugar and nucleotide sugar metabolism; Benzoate degradation; Biosynthesis of secondary metabolites; Biosynthesis of type II polyketide backbone; Biosynthesis of type II polyketide products; Butanoate metabolism; C5-Branched dibasic acid metabolism; Fatty acid biosynthesis; Geraniol degradation; Limonene and pinene degradation; Lysine biosynthesis; Microbial metabolism in diverse environments; Naphthalene degradation; Propanoate metabolism; Tyrosine metabolism; Ubiquinone and other terpenoid-quinone biosynthesis; beta-Alanine metabolism
MetaCyc pathways: (+)-pisatin biosynthesis; (5Z)-dodecenoate biosynthesis I; 2-chloroacrylate degradation II; 3-hydroxypropanoate cycle; 3-hydroxypropanoate/4-hydroxybutanate cycle; 3-methylquinoline degradation; 4-hydroxyphenylacetate degradation; 4-nitrotoluene degradation II; 6,7,4'-trihydroxyisoflavone biosynthesis; CDP-abequose biosynthesis; CMP-legionaminate biosynthesis I; GDP-6-deoxy-D-altro-heptose biosynthesis; GDP-6-deoxy-D-manno-heptose biosynthesis; L-glucose degradation; L-glutamate degradation V (via hydroxyglutarate); L-glutamate degradation XI (reductive Stickland reaction); L-homophenylalanine biosynthesis; L-lysine biosynthesis IV; L-lysine biosynthesis V; aclacinomycin biosynthesis; acrylate degradation I; acrylate degradation II; actinorhodin biosynthesis; aldoxime degradation; androstenedione degradation I (aerobic); androstenedione degradation II (anaerobic); apratoxin A biosynthesis; aurofusarin biosynthesis; benzoyl-CoA degradation III (anaerobic); beta-alanine biosynthesis II; bisphenol A degradation; cholesterol degradation to androstenedione I (cholesterol oxidase); cholesterol degradation to androstenedione II (cholesterol dehydrogenase); cholesterol degradation to androstenedione III (anaerobic); cis-geranyl-CoA degradation; coenzyme B biosynthesis; dTDP-L-daunosamine biosynthesis; daunorubicin biosynthesis; fatty acid elongation -- saturated; gallate degradation I; gallate degradation II; glyoxylate assimilation; hypericin biosynthesis; jadomycin biosynthesis; jasmonic acid biosynthesis; limonene degradation IV (anaerobic); maysin biosynthesis; methylgallate degradation; mevalonate pathway IV (archaea); mithramycin biosynthesis; mycolate biosynthesis; octanoyl-[acyl-carrier protein] biosynthesis (mitochondria, yeast); palmitate biosynthesis II (type II fatty acid synthase); palmitate biosynthesis III; petroselinate biosynthesis; phosalacine biosynthesis; phosphinothricin tripeptide biosynthesis; plasmalogen biosynthesis II (anaerobic); prodigiosin biosynthesis; propanoyl-CoA degradation II; protocatechuate degradation I (meta-cleavage pathway); rhizocticin A and B biosynthesis; salicortin biosynthesis; salinosporamide A biosynthesis; sangivamycin biosynthesis; sitosterol degradation to androstenedione; streptorubin B biosynthesis; superpathway of pterocarpan biosynthesis (via formononetin); tetradecanoate biosynthesis (mitochondria); validamycin biosynthesis